EC 3.2.1.55: non-reducing end alpha-L-arabinofuranosidase (BRENDA) (part 5 of 17)
Reaction: hydrolysis of terminal non-reducing alpha-L-arabinofuranoside residues in alpha-L-arabinosides

Protein in Caldicellulosiruptor saccharolyticus: studied in [Lim 2010]; Csac_1561 (A4XJR8) [Shin 2013, Shin 2015]; Csac_2411 (A4XM53) [VanFossen 2011]
Substrates and products in Caldicellulosiruptor saccharolyticus: 4-nitrophenyl alpha-L-arabinofuranoside + H2O -> ? [Lim 2010]; 4-nitrophenyl alpha-L-arabinopyranoside + H2O -> ? [Lim 2010]; no activity towards 4-nitrophenyl alpha-D-galactopyranoside, 4-nitrophenyl alpha-D-glucopyranoside, 4-nitrophenyl beta-D-fucopyranoside, 4-nitrophenyl beta-D-galactopyranoside, 4-nitrophenyl beta-D-glucopyranoside, 4-nitrophenyl beta-D-lactopyranoside, 4-nitrophenyl beta-D-maltopyranoside, 4-nitrophenyl beta-D-xylopyranoside, 4-nitrophenyl beta-L-arabinopyranoside, 2-nitrophenyl-beta-D-fucopyranoside, 2-nitrophenyl-beta-D-galactopyranoside and 2-nitrophenyl-beta-D-glucopyranoside, starch, arabinan, xylan, debranched arabinan and wheat arabinoxylan [Lim 2010]; 4-nitrophenyl alpha-L-arabinofuranoside + H2O -> 4-nitrophenol + L-arabinofuranose [Shin 2013]; ginsenoside Mc + H2O -> ginsenoside K + L-arabinofuranose [Shin 2013]; ginsenoside Rc + H2O -> ginsenoside Rd + L-arabinofuranose (thermostable enzyme produces ginsenoside Rd from ginsenoside Rc, optimal reaction conditions are pH 5.5, 80°C, 227 U enzyme/ml, and 8.0 g/l ginsenoside Rc in the presence of 30% v/v n-hexane. The enzyme completely converts ginsenoside Rc to ginsenoside Rd with very high productivity) [Shin 2013]; substrate specificity, overview. No activity with 4-nitrophenyl-alpha-L-arabinopyranoside, 4-nitrophenyl-alpha-D-glucopyranoside, 4-nitrophenyl-alpha-D-galactopyranoside, 4-nitrophenyl-beta-L-arabinofuranoside, 4-nitrophenyl-beta-L-arabinopyranoside 4-nitrophenyl-beta-D-glucopyranoside, 4-nitrophenyl-beta-D-galactopyranoside, 4-nitrophenyl-beta-D-fucopyranoside, 4-nitrophenyl-beta-D-xylopyranoside, ginsenoside Rb2, which contains alpha-L-arabinopyranoside at C-20, or ginsenoside Rb1, which contains beta-D-glucopyranoside at C-20 [Shin 2013]; ginsenoside Rd + H2O -> ginsenoside K + D-glucopyranose [Shin 2015]; 4-nitrophenyl alpha-L-arabinofuranoside + H2O -> 4-nitrophenol + alpha-L-arabinofuranose [VanFossen 2011]; arabinoxylan + H2O -> alpha-L-arabinofurnanose + ? (when N-terminus (N_term, GH43, and CBM22) and C-terminus (C_term, GH43, and CBM6) of XynF are cloned and expressed separately. Neither segment of XynF is active on xylan, although both of the separate domains hydrolyze 4-nitrophenyl arabinose and arabinoxylan (wheat and rye)releasing alpha-L-arabinofurnanose) [VanFossen 2011]
Activators (+) in Caldicellulosiruptor saccharolyticus: no significant effect by 5-10% v/v toluene [Shin 2013]; n-hexane (activates about 20% at 5-10% v/v, and 230% at 30% v/v) [Shin 2013]
Inhibitors (-) in Caldicellulosiruptor saccharolyticus: Ca2+ (92% residual activity at 1 mM) [Lim 2010]; Co2+ (90% residual activity at 1 mM) [Lim 2010]; Cu2+ (79% residual activity at 1 mM) [Lim 2010]; EDTA (90% residual activity at 1 mM) [Lim 2010]; Fe2+ (83% residual activity at 1 mM) [Lim 2010]; Mg2+ (90% residual activity at 1 mM) [Lim 2010]; Mn2+ (97% residual activity at 1 mM) [Lim 2010]; not inhibited by Ba2+ [Lim 2010]; Zn2+ (94% residual activity at 1 mM) [Lim 2010]; 3-methyl-1-butanol (inhibits 80% and 97% at 5% and 10% v/v, respectively) [Shin 2013]; acetone (inhibits 15% and 50% at 5% and 10% v/v, respectively) [Shin 2013]; DMSO (inhibits 10% and 40% at 5% and 10% v/v, respectively) [Shin 2013]; ethanol (inhibits 25% and 55% at 5% and 10% v/v, respectively) [Shin 2013]; methanol (inhibits 15% and 50% at 5% and 10% v/v, respectively) [Shin 2013]; no significant effect by 5-10% v/v toluene [Shin 2013]
KM in Caldicellulosiruptor saccharolyticus: 1.1 mM for 4-nitrophenyl alpha-L-arabinofuranoside (in 50 mM citric acid buffer (pH 5.5), at 80°C) [Lim 2010]; 1.29 mM for 4-nitrophenyl alpha-L-arabinofuranoside (in 50 mM citric acid buffer (pH 5.5), at 80°C) [Lim 2010]
kcat in Caldicellulosiruptor saccharolyticus: 226 s-1 for 4-nitrophenyl alpha-L-arabinofuranoside (in 50 mM citric acid buffer (pH 5.5), at 80°C) [Lim 2010]; 285 s-1 for 4-nitrophenyl alpha-L-arabinofuranoside (in 50 mM citric acid buffer (pH 5.5), at 80°C) [Lim 2010]
kcat/KM in Caldicellulosiruptor saccharolyticus: 205 mM-1 s-1 for 4-nitrophenyl alpha-L-arabinofuranoside (in 50 mM citric acid buffer (pH 5.5), at 80°C) [Lim 2010]; 221 mM-1 s-1 for 4-nitrophenyl alpha-L-arabinofuranoside (in 50 mM citric acid buffer (pH 5.5), at 80°C) [Lim 2010]
Specific activity in Caldicellulosiruptor saccharolyticus: 1.1 µmol/min/mg (crude extract, in 50 mM citric acid buffer (pH 5.5), at 80°C) [Lim 2010]; 28.2 µmol/min/mg (after 25.6fold purification, in 50 mM citric acid buffer (pH 5.5), at 80°C) [Lim 2010]; 75.7 µmol/min/mg (purified recombinant enzyme, pH 5.5, 85°C) [Shin 2013]
Subunits in Caldicellulosiruptor saccharolyticus: homooctamer (8 * 58000, SDS-PAGE) [Lim 2010]; homooctamer (8 * 57882, calculated from amino acid sequence) [Lim 2010]; octamer (8 * 57882, sequence calculation, 8 * 58000, recombinant enzyme, SDS-PAGE) [Shin 2013]
Molecular weight in Caldicellulosiruptor saccharolyticus: 57882 Da (8 * 57882, calculated from amino acid sequence) [Lim 2010]; 58000 Da (8 * 58000, SDS-PAGE) [Lim 2010]; 460000 Da (gel filtration) [Lim 2010]; 57882 Da (8 * 57882, sequence calculation, 8 * 58000, recombinant enzyme, SDS-PAGE) [Shin 2013]; 58000 Da (8 * 57882, sequence calculation, 8 * 58000, recombinant enzyme, SDS-PAGE) [Shin 2013]; 460000 Da (recombinant enzyme, gel filtration) [Shin 2013]
pH optimum in Caldicellulosiruptor saccharolyticus: 5.5 [Lim 2010, Shin 2013]; 6 (assay at) [Shin 2015]
pH range in Caldicellulosiruptor saccharolyticus: 4.5-7 (activity range, profile overview) [Shin 2013]
Temperature optimum in Caldicellulosiruptor saccharolyticus: 80 °C [Lim 2010]; 85 °C [Shin 2013]; 80 °C (assay at) [Shin 2015]
Temperature range in Caldicellulosiruptor saccharolyticus: 40-90 °C (over 40% activity within this range, profile overview) [Shin 2013]
Thermal stability in Caldicellulosiruptor saccharolyticus: 65-80 °C (the half-lives of the enzyme at 65°C, 70°C, 75°C and 80°C were 1700 h, 390 h, 49 h and 0.4 h, respectively) [Lim 2010]; 70-85 °C (thermal inactivation of the purified enzyme follows first-order kinetics with half-lives of 130, 41, 2.5, and 0.12 h at 70°C, 75°C, 80°C, and 85°C, respectively) [Shin 2013]
Cloning in Caldicellulosiruptor saccharolyticus: expressed in Escherichia coli ER2566 cells [Lim 2010]; recombinant expression of the enzyme in Escherichia coli [Shin 2013]; expression in Escherichia coli [Shin 2015]; N-terminus (N_term, GH43, and CBM22) and C-terminus (C_term, GH43, and CBM6) of XynF are cloned and expressed separately [VanFossen 2011]
Purification in Caldicellulosiruptor saccharolyticus: heat treatment and Hi-Trap anion exchange column chromatography [Lim 2010]; recombinant enzyme 25.6fold from Escherichia coli by heat treatment and anion exchange chromatography [Shin 2013]
Application in Caldicellulosiruptor saccharolyticus: synthesis (the thermostable enzyme is used for production of ginsenoside Rd from ginsenoside Rc, optimal reaction conditions are pH 5.5, 80°C, 227 U enzyme/ml, and 8.0 g/l ginsenoside Rc in the presence of 30% v/v n-hexane) [Shin 2013]; synthesis (use of alpha-L-arabinofuranosidase from Caldicellulosiruptor saccharolyticus along with beta-glycosidase from Sulfolobus solfataricus to produce ginsenoside compound K from the protopanaxadiol-type ginsenosides in red-ginseng extract. The optimal reaction conditions are as follows: pH 6.0, 80°C, 2 U/ml Sulfolobus solfataricus enzyme, 3 U/ml Caldicellulosiruptor saccharolyticus enzyme, and 7.5 g/l protopanaxadiol-type ginsenosides. The enzymes produce 4.2 g/l ginsenoside compound K from 7.5 g/l ginsenosides in 12 h without other ginsenosides, with a molar yield of 100% and a productivity of 348 mg/l/h) [Shin 2015]
Names used in Caldicellulosiruptor saccharolyticus: alpha-L-arabinofuranosidase [Lim 2010, Shin 2013, VanFossen 2011]; Csac_2411 [VanFossen 2011]; XynF [VanFossen 2011]

Protein in Pleurotus ostreatus: abf (G0TES6) (type: Florida, ATCC MYA-2306, gene poabf) [Amore 2012]; abf (G0TES6) (gene poabf) [Giacobbe 2014]; abf (G0TES6) [Amore 2015a, Amore 2015b]
Substrates and products in Pleurotus ostreatus: 4-nitrophenyl alpha-L-arabinofuranoside + H2O -> 4-nitrophenol + L-arabinofuranose [Amore 2012, Giacobbe 2014, Amore 2015b]; 4-nitrophenyl beta-D-glucopyranoside + H2O -> 4-nitrophenol + beta-D-glucopyranose (low activity) [Amore 2012]; the enzyme is highly specific for alpha-L-arabinofuranosyl linkages. No activity ith 4-nitrophenyl-beta-D-xylopyranoside, 4-nitrophenyl-alpha-D-glucopyranoside, and 2-nitrophenylbeta-D-galactopyranoside [Amore 2012]; 1,5-alpha-L-arabinohexaose + H2O -> 1,5-alpha-L-arabinopentaose + L-arabinose [Giacobbe 2014, Amore 2015b]; 1,5-alpha-L-arabinotriose + H2O -> 1,5-alpha-L-arabinobiose + L-arabinose [Giacobbe 2014, Amore 2015b]; L-arabinan + H2O -> ? (CM-linear arabinan) [Giacobbe 2014]; larch arabinoxylan + H2O -> ? (substrate of mutant F435Y/Y446F, no activity with the wild-type enzyme) [Giacobbe 2014]; 4-nitrophenyl alpha-L-arabinofuranoside + H2O -> 4-nitrophenol + alpha-L-arabinofuranose [Amore 2015a]; 4-nitrophenyl beta-D-glucopyranoside + H2O -> 4-nitrophenol + D-glucose [Amore 2015b]; carboxymethyl linear arabinan + H2O -> L-arabinose + ? [Amore 2015b]; no substrates: 4-nitrophenyl-beta-D-xylopyranoside, 4-nitrophenyl-alpha-D-glucopyranoside, 2-nitrophenyl-beta-D-galactopyranoside. In presence of AZO-wheat arabinoxylan, the enzyme dispalys an endo-1,4-beta-xylanase activity [Amore 2015b]
KM in Pleurotus ostreatus: Michaelis-Menten kinetics [Amore 2012]; 0.64 mM for 4-nitrophenyl-alpha-L-arabinofuranoside (recombinant enzyme, pH 5.0, 40°C) [Amore 2012]; 3.79 mM for 4-nitrophenyl-beta-D-glucopyranoside (recombinant enzyme, pH 5.0, 40°C) [Amore 2012]; 0.64 mM for 4-nitrophenyl alpha-L-arabinofuranoside (wild-type, pH 5.0, 40°C) [Amore 2015b]; 0.89 mM for 4-nitrophenyl alpha-L-arabinofuranoside (mutant S160G, pH 5.0, 40°C) [Amore 2015b]; 4.1 mM for 4-nitrophenyl beta-D-glucopyranoside (wild-type, pH 5.0, 40°C) [Amore 2015b]; 5 mM for 4-nitrophenyl beta-D-glucopyranoside (mutant S160G, pH 5.0, 40°C) [Amore 2015b]
kcat in Pleurotus ostreatus: 0.155 s-1 for 4-nitrophenyl-beta-D-glucopyranoside (recombinant enzyme, pH 5.0, 40°C) [Amore 2012]; 50.17 s-1 for 4-nitrophenyl-alpha-L-arabinofuranoside (recombinant enzyme, pH 5.0, 40°C) [Amore 2012]; 0.18 s-1 for 4-nitrophenyl beta-D-glucopyranoside (mutant S160G, pH 5.0, 40°C) [Amore 2015b]; 0.38 s-1 for 4-nitrophenyl beta-D-glucopyranoside (wild-type, pH 5.0, 40°C) [Amore 2015b]; 43 s-1 for 4-nitrophenyl alpha-L-arabinofuranoside (mutant S160G, pH 5.0, 40°C) [Amore 2015b]; 50 s-1 for 4-nitrophenyl alpha-L-arabinofuranoside (wild-type, pH 5.0, 40°C) [Amore 2015b]
Specific activity in Pleurotus ostreatus: 36.7 µmol/min/mg (wild-type enzyme, substrate 4-nitrophenyl-alpha-L-arabinofuranoside, pH 5.0, 40°C) [Giacobbe 2014]; 121.7 µmol/min/mg (recombinant enzyme mutant F435Y/Y446F, substrate 4-nitrophenyl-alpha-L-arabinofuranoside, pH 5.0, 40°C) [Giacobbe 2014]
Function in Pleurotus ostreatus: evolution (the enzyme belongs to glycosyl hydrolase family 51, GH51) [Amore 2012]
Localisation in Pleurotus ostreatus: extracellular (the enzyme is secreted) [Amore 2012]
Source tissue in Pleurotus ostreatus: strain solid state fermentation on tomato pomace, method evaluation, overview [Amore 2012]
Post-translational modification in Pleurotus ostreatus: glycoprotein (a single O-glycosylation site at the level of Ser160, mass spectrometric analysis) [Amore 2012]
Variants in Pleurotus ostreatus: F435Y/Y446F (random mutagenesis, the mutant shows 3fold increased activity and altered substrate specificity and is active with larch arabinogalactan in contrast to the wild-type enzyme) [Giacobbe 2014]; E449G (about 10% of wild-type activity) [Amore 2015a]; S160G (catalytic properties are slightly changed. The mutation negatively affects the stability of the enzyme at various pHs and temperatures. Circular dichroism analyses show a minimum at 210 nm for wild-type, which is shifted for mutant S160G, suggesting the presence of an unfolded structure, with a role of the glycosylation at the S160 residue for secondary structure stability) [Amore 2015b]
Subunits in Pleurotus ostreatus: monomer (1 * 81500, SDS-PAGE) [Amore 2012]
Molecular weight in Pleurotus ostreatus: 81500 Da (1 * 81500, SDS-PAGE) [Amore 2012]
pH optimum in Pleurotus ostreatus: 5 [Amore 2012, Giacobbe 2014, Amore 2015b]
pH range in Pleurotus ostreatus: 3-7 (activity range, profile overview) [Amore 2012]
Temperature optimum in Pleurotus ostreatus: 40 °C [Amore 2012, Giacobbe 2014, Amore 2015b]
Temperature range in Pleurotus ostreatus: 20-70 °C (activity range, profile overview) [Amore 2012]
pH stability in Pleurotus ostreatus: the purified recombinant enzyme shows a very high stability in a broad range of pH [Amore 2012]; 3 (purified recombinant enzyme, 40°C, half-life is 24 days) [Amore 2012]; 5 (purified recombinant enzyme, 40°C, half-life is 51 days) [Amore 2012]; 7 (purified recombinant enzyme, 40°C, half-life is 42 days) [Amore 2012]; 8 (purified recombinant enzyme, 40°C, half-life is 38 days) [Amore 2012]; 3 (purified wild-type and mutant enzymes, 40°C, loss of 60-70% activity after 35 days) [Giacobbe 2014]; 5 (purified wild-type and mutant enzymes, 40°C, completely stable up to 42 days) [Giacobbe 2014]; 7-8 (purified wild-type and mutant enzymes, 40°C, loss of 80% activity after 50 days) [Giacobbe 2014]; 7 (citrate-phosphate buffer, half-life for wild-type 38 days, for mutant S160G 16 days) [Amore 2015b]
Thermal stability in Pleurotus ostreatus: 30-40 °C (purified recombinant enzyme, pH 5.0, completely stable for at least 1 week) [Amore 2012]; 50 °C (purified recombinant enzyme, pH 5.0, half-life is 17 h) [Amore 2012]; 60 °C (purified recombinant enzyme, pH 5.0, half-life is a few min) [Amore 2012]; 40 °C (purified wild-type and mutant enzymes, pH 5.0, loss of over 90% and 50% activity after 24 h, respectively) [Giacobbe 2014]; 50 °C (purified wild-type and mutant enzymes, pH 5.0, loss of 75% and 55% activity after 23 h, respectively) [Giacobbe 2014]; 60 °C (purified wild-type and mutant enzymes, pH 5.0, loss of 75% and 70% activity after 5 min, respectively, almost inactivation after 10 min) [Giacobbe 2014]; 40 °C (half-life for wild-type 16 days, for mutant S160G 7 days) [Amore 2015b]
Crystal structure in Pleurotus ostreatus: homology modeling of structure. E449 is the potential nucleophilic residue [Amore 2015a]
Cloning in Pleurotus ostreatus: gene poabf, DNA and amino acid sequence determination and analysis, recombinant expression of the enzyme in Pichia pastoris and Kluyveromyces lactis and secretion to the culture medium with higher activity in Pichia pastoris [Amore 2012]; gene poabf, screening of a genetic library after random mutagenesis using error prone PCR system, recombinant expression of wild-type and mutant enzymes in Pichia pastoris using vector pSAL4 [Giacobbe 2014]; expression in Pichia pastoris [Amore 2015a, Amore 2015b]
Purification in Pleurotus ostreatus: recombinant extracellular enzyme from Pichia pastoris culture supernatant [Amore 2012]
Names used in Pleurotus ostreatus: alpha-L-arabinofuranosidase [Amore 2012]; PoAbf [Amore 2012, Giacobbe 2014]; GH51 alpha-L-arabinofuranosidase [Giacobbe 2014]

Protein in Paenibacillus sp.: A0A075EDT8 (gene abfA) [Lee 2014]; studied in [Bouraoui 2016]
Natural substrates and products in Paenibacillus sp.: the enzyme catalyzes the hydrolysis of alpha-linked L-arabinofuranosyl residues at the nonreducing ends of arabinose-containing hemicelluloses such as arabinoxylans, arabinans, and arabinogalactans [Lee 2014]
Substrates and products in Paenibacillus sp.: 4-methylumbelliferyl alpha-L-arabinofuranoside + H2O -> 4-methylumbelliferol + alpha-L-arabinofuranose [Lee 2014]; 4-nitrophenyl alpha-L-arabinofuranoside + H2O -> 4-nitrophenol + L-arabinofuranose [Lee 2014, Bouraoui 2016]; substrate specificity, overview. Poor activity with p-nitrophenyl beta-D-xylopyranoside [Lee 2014]; oat spelt arabinoxylan + H2O -> ? [Lee 2014]; wheat L-arabinoxylan + H2O -> ? [Lee 2014]; 4-nitrophenyl + H2O -> 4-nitrophenol + beta-D-xylopyranose [Bouraoui 2016]; 4-nitrophenyl beta-D-galactofuranoside + H2O -> 4-nitrophenol + beta-D-galactofuranose [Bouraoui 2016]; 4-nitrophenyl beta-D-xylopyranoside -> 4-nitrophenol + D-xylopyranose [Bouraoui 2016]; beechwood 4-O-methylglucuronoxylan + H2O -> ? [Bouraoui 2016]; birchwood 4-O-methylglucuronoxylan + H2O -> ? [Bouraoui 2016]; the enzyme additionally displays endo-xylanase activity, cleaving beta-1,4 bonds in heteroxylans [Bouraoui 2016]
Metals and ions in Paenibacillus sp.: no effect on activity with Mn2+, Na+, and Rb+ [Lee 2014]
Activators (+) in Paenibacillus sp.: 2-mercaptoethanol [Lee 2014]; DTT [Lee 2014]; EDTA [Lee 2014]
Inhibitors (-) in Paenibacillus sp.: Ag+ (almost complete inhibition at 1 mM) [Lee 2014]; Ca2+ (83% inhibition at 1 mM, 99.5% at 10 mM) [Lee 2014]; Co2+ (almost complete inhibition at 1 mM) [Lee 2014]; Cu2+ (almost complete inhibition at 1 mM) [Lee 2014]; Fe2+ (44% inhibition at 1 mM, 95% at 10 mM) [Lee 2014]; Hg2+ (complete inhibition at 1 mM) [Lee 2014]; K+ (66% inhibition at 1 mM, 95% at 10 mM) [Lee 2014]; Mg2+ (56% inhibition at 1 mM, 70% at 10 mM) [Lee 2014]; Mn2+ (no inhibition at 1 mM, 44% at 10 mM) [Lee 2014]; Na+ (slight inhibition at 1-10 mM) [Lee 2014]; Rb+ (6% inhibition at 1 mM, 30% at 10 mM) [Lee 2014]; SDS (71% inhibition at 1 mM, 96% at 10 mM) [Lee 2014]; Zn2+ (96% inhibition at 1 mM, almost complete at 10 mM) [Lee 2014]
KM in Paenibacillus sp.: 3.5 mM for 4-nitrophenyl-alpha-L-arabinofuranoside (recombinant His6-tagged enzyme, pH 6.0, 60°C) [Lee 2014]; 0.31 mM for 4-nitrophenyl alpha-L-arabinofuranoside (pH 6.5, 60°C) [Bouraoui 2016]; 8.6 mM for 4-nitrophenyl beta-D-galactofuranoside (pH 6.5, 60°C) [Bouraoui 2016]; 23.8 mM for 4-nitrophenyl beta-D-xylopyranoside (pH 6.5, 60°C) [Bouraoui 2016]
kcat in Paenibacillus sp.: 10.6 s-1 for 4-nitrophenyl beta-D-xylopyranoside (pH 6.5, 60°C) [Bouraoui 2016]; 327 s-1 for 4-nitrophenyl beta-D-galactofuranoside (pH 6.5, 60°C) [Bouraoui 2016]; 328 s-1 for 4-nitrophenyl alpha-L-arabinofuranoside (pH 6.5, 60°C) [Bouraoui 2016]
kcat/KM in Paenibacillus sp.: 0.44 mM-1 s-1 for 4-nitrophenyl beta-D-xylopyranoside (pH 6.5, 60°C) [Bouraoui 2016]; 38 mM-1 s-1 for 4-nitrophenyl beta-D-galactofuranoside (pH 6.5, 60°C) [Bouraoui 2016]; 1050 mM-1 s-1 for 4-nitrophenyl alpha-L-arabinofuranoside (pH 6.5, 60°C) [Bouraoui 2016]
Specific activity in Paenibacillus sp.: 96.7 µmol/min/mg (purified recombinant His6-tagged enzyme, pH 6.0, 60°C) [Lee 2014]; 10.8 µmol/min/mg (substrate birchwood 4-O-methylglucuronoxylan, pH 6.5, 60°C) [Bouraoui 2016]; 14.4 µmol/min/mg (substrate beechwood 4-O-methylglucuronoxylan, pH 6.5, 60°C) [Bouraoui 2016]
Function in Paenibacillus sp.: evolution (the enzyme belongs to the family 51 glycoside hydrolase, GH51) [Lee 2014]; metabolism (the presence of L-arabinofuranoside side chains restricts the action of endo-acting xylanases. Therefore, the AFases are the most important accessory enzymes involved in synergy with other hemicellulases for the complete hydrolysis of hemicelluloses) [Lee 2014]; the recombinant enzyme shows a synergistic effect in combination with endoxylanase on the degradation of oat spelt xylan and wheat arabinoxylan [Lee 2014]
Variants in Paenibacillus sp.: E296A (about 1600fold decrease in activity with substrate 4-nitrophenyl alpha-L-arabinofuranoside) [Bouraoui 2016]
Subunits in Paenibacillus sp.: tetramer (4 * 56520, sequence calculation, 4 * 57000, recombinant His-tagged enzyme, SDS-PAGE) [Lee 2014]
Molecular weight in Paenibacillus sp.: 56520 Da (4 * 56520, sequence calculation, 4 * 57000, recombinant His-tagged enzyme, SDS-PAGE) [Lee 2014]; 57000 Da (4 * 56520, sequence calculation, 4 * 57000, recombinant His-tagged enzyme, SDS-PAGE) [Lee 2014]; 221500 Da (recombinant His-tagged enzyme, gel filtration) [Lee 2014]
pH optimum in Paenibacillus sp.: 6 [Lee 2014]
pH range in Paenibacillus sp.: 4-10 (activity range, profile overview) [Lee 2014]; 4-7 [Bouraoui 2016]
Temperature optimum in Paenibacillus sp.: 60 °C [Lee 2014]
Temperature range in Paenibacillus sp.: 35-75 °C (activity range, profile overview) [Lee 2014]; 75 °C (active up to) [Bouraoui 2016]
pH stability in Paenibacillus sp.: 6-10 (purified recombinant enzyme, over 80% activity remaining) [Lee 2014]
Thermal stability in Paenibacillus sp.: 60 °C (stable up to) [Bouraoui 2016]
Cloning in Paenibacillus sp.: gene abfA, DNA and amino acid sequence determination and analysis, sequence comparison, expression of His6-tagged enzyme in Escherichia coli strain M15(pREP4), subcloning in Escherichia coli strain DH5alpha [Lee 2014]
Purification in Paenibacillus sp.: recombinant His6-tagged enzyme 7.4fold from Escherichia coli by nickel affinity chromatography to homogeneity [Lee 2014]
Names used in Paenibacillus sp.: AFase [Lee 2014]; alpha-L-arabinofuranosidase [Lee 2014]

Protein in Bifidobacterium longum: abfB (Q841V6) [Margolles 2003]; B667 [Numan 2006]; studied in [Gueimonde 2007]; afuB (E7CY70) [Lee 2011a]
Reaction and mechanism in Bifidobacterium longum: 1,5-alpha-L-arabinofuranohexaose + 5 H2O = 6 alpha-L-arabinofuranose (exo-acting enzyme) [Margolles 2003]
Natural substrates and products in Bifidobacterium longum: enzyme might have a role in the degradation of L-arabinose-containing polysaccharides together with other glycosidases [Margolles 2003]; activity is subjected to two-seven-fold induction by L-arabinose, D-xylose, L-arabitol and xylitol and to repression by glucose. Maximum activity is obtained at 48 h incubation except for D-xylose that is at 24 h. High concentrations (200 mM) of L-arabitol also caused repression of the arabinofuranosidase [Gueimonde 2007]
Substrates and products in Bifidobacterium longum: 4-nitrophenyl alpha-L-arabinofuranoside + H2O -> 4-nitrophenol + alpha-L-arabinofuranose [Margolles 2003]; alpha-(1->5)-L-arabinofuranotriose + H2O -> alpha-L-arabinofuranose [Margolles 2003]; alpha-L-arabinofuranobiose + H2O -> alpha-L-arabinofuranose [Margolles 2003]; alpha-L-arabinofuranopentaose + H2O -> alpha-L-arabinofuranose [Margolles 2003]; alpha-L-arabinofuranoptetraose + H2O -> alpha-L-arabinofuranose [Margolles 2003]; arabinan + H2O -> alpha-L-arabinose + ? [Margolles 2003]; arabinoxylan + H2O -> alpha-L-arabinose + ? [Margolles 2003]; substrate specificity, no endoarabinanase activity [Margolles 2003]; arabinan + H2O -> L-arabinose + ? [Gueimonde 2007]; arabinoxylan + H2O -> L-arabinose + ? [Gueimonde 2007]; 4-nitrophenyl alpha-L-arabinofuranoside + H2O -> 4-nitrophenol + alpha-L-arabinofuranose (100% activity) [Lee 2011a]; ginsenoside Rc + H2O -> ginsenoside Rd + L-arabinofuranose (10.5% activity compared to 4-nitrophenyl alpha-L-arabinofuranoside) [Lee 2011a]; the enzyme does not hydrolyse 4-nitrophenyl alpha-L-arabinopyranoside, 4-nitrophenyl beta-L-arabinopyranoside, 4-nitrophenyl beta-L-arabinofuranoside, 4-nitrophenyl alpha-D-galactopyranoside, 4-nitrophenyl beta-D-galactopyranoside, and ginsenoside Rb2 [Lee 2011a]
Metals and ions in Bifidobacterium longum: Ca2+ (109.4% relative activity at 1 mM) [Lee 2011a]; Na+ (the enzyme activity is unaffected by NaCl concentration in the range of 0-1 mM) [Lee 2011a]
Inhibitors (-) in Bifidobacterium longum: Cu2+ [Margolles 2003]; Hg2+ [Margolles 2003]; not affected by chelating or reducing agents [Margolles 2003]; Zn2+ [Margolles 2003]; Ba2+ (68% residual activity at 1 mM) [Lee 2011a]; Co2+ (54.4% residual activity at 1 mM) [Lee 2011a]; Cu2+ (7% residual activity at 1 mM) [Lee 2011a]; Fe2+ (81.3% residual activity at 1 mM) [Lee 2011a]; Mg2+ (80.2% residual activity at 1 mM) [Lee 2011a]; Ni2+ (85.1% residual activity at 1 mM) [Lee 2011a]
KM in Bifidobacterium longum: 0.295 mM for 4-nitrophenyl-alpha-L-arabinofuranoside (pH 6.0, 45°C) [Margolles 2003]; 0.21 mM for 4-nitrophenyl alpha-L-arabinofuranoside (in 50 mM sodium acetate buffer (pH 5.5), at 37°C) [Lee 2011a]; 1.73 mM for ginsenoside Rc (in 50 mM sodium acetate buffer (pH 5.5), at 37°C) [Lee 2011a]
Specific activity in Bifidobacterium longum: 2.64 µmol/min/mg (crude extract, using 4-nitrophenyl alpha-L-arabinofuranoside as substrate, in 50 mM sodium acetate buffer (pH 5.5), at 37°C) [Lee 2011a]; 71.36 µmol/min/mg (after 26fold purification, using 4-nitrophenyl alpha-L-arabinofuranoside as substrate, in 50 mM sodium acetate buffer (pH 5.5), at 37°C) [Lee 2011a]
Subunits in Bifidobacterium longum: tetramer (4 * 64000, SDS-PAGE) [Margolles 2003]
Molecular weight in Bifidobacterium longum: 64000 Da (4 * 64000, SDS-PAGE) [Margolles 2003]; 260000 Da (detagged enzyme, gel filtration) [Margolles 2003]; 61260 Da (mass spectrometry and gel filtration) [Numan 2006]
pH optimum in Bifidobacterium longum: 6 [Margolles 2003]; 7 [Numan 2006]; 4.7 (at 37°C) [Lee 2011a]
pH range in Bifidobacterium longum: 4.5-7.5 [Margolles 2003]
Temperature optimum in Bifidobacterium longum: 45 °C [Margolles 2003]; 55 °C [Numan 2006]; 57 °C (when incubated for 15 min at pH 7.0) [Lee 2011a]
Temperature range in Bifidobacterium longum: 20-70 °C [Margolles 2003]
Thermal stability in Bifidobacterium longum: 55 °C (half-life: 3 h) [Margolles 2003]
Cloning in Bifidobacterium longum: DNA and amino acid sequence determination and analysis, overexpression of the C-terminally His-tagged enzyme in Lactococcus lactis NZ9000 under control of nisin-inducible nisA promotor [Margolles 2003]; expressed in Escherichia coli BL21(DE3) cells [Lee 2011a]
Purification in Bifidobacterium longum: recombinant His-tagged enzyme from Lactococcus lactis by Ni2+-chelate affinity chromatography [Margolles 2003]; Ni2+-charged HiTrap IMAC column chromatography [Lee 2011a]
Application in Bifidobacterium longum: biotechnology (degradation of lignocellulose, hemicellulose and pectin) [Numan 2006]; food industry (clarification of fruit juices for wine industry) [Numan 2006]
Names used in Bifidobacterium longum: AbfB [Margolles 2003, Numan 2006, Gueimonde 2007]; alpha-L-arabinofuranosidase [Margolles 2003, Numan 2006, Lee 2011a]; enzyme belongs to the family 51 of glycosidases [Margolles 2003]; alpha-L-Afase [Numan 2006]; alpha-L-arabinofuranoside arabinofuranohydrolase [Numan 2006]; AfuB [Lee 2011a]

Protein in Hordeum vulgare: barley, cv. Maud [Ferre 2000]; L.cv. Clipper [Lee 2001]; studied in [Tsujibo 2002]; Q8W012 (bifunctional enzyme) [Lee 2003]
Reaction and mechanism in Hordeum vulgare: 1,5-alpha-L-arabinofuranohexaose + 5 H2O = 6 alpha-L-arabinofuranose (enzyme shows 2 catalytic activities: alpha-L-arabinofuranosidase and beta-D-xylosidase activity) [Lee 2003]
Natural substrates and products in Hordeum vulgare: beet arabinan + H2O => L-arabinose + ? [Lee 2001]; larchwood arabinogalactan + H2O -> L-arabinose + ? [Lee 2001]; sugar beet arabinan + H2O -> L-arabinose + ? [Lee 2001]; wheat-flour arabinoxylan + H2O -> L-arabinofuranose + ? [Lee 2001]
Substrates and products in Hordeum vulgare: L-arabinoxylan + H2O => L-arabinose + ? [Ferre 2000, Lee 2001, Tsujibo 2002]; no activity against p-nitrophenyl alpha-L-arabinopyranoside or p-nitrophenyl beta-D-xylopyranoside, inactive against linear or branched-chain arabinan [Ferre 2000]; p-nitrophenyl-alpha-L-arabinofuranoside + H2O -> p-nitrophenol + L-arabinose [Ferre 2000, Lee 2001, Tsujibo 2002]; phenyl alpha-L-arabinofuranoside + H2O => L-arabinose + phenol [Ferre 2000, Lee 2001, Tsujibo 2002]; 1,5-alpha-L-arabinofuranohexaose + H2O -> L-arabinose + L-arabinopentaose [Lee 2001]; L-arabinan + H2O -> (1,5-alpha-L-arabinose)25 + ? [Lee 2001]; L-arabinogalactan + H2O -> L-arabinose + ? [Lee 2001]; enzyme is unable to hydrolyse 4-nitrophenyl arabinopyranosides, xylopyranosides, mannopyranosides, glucopyranosides or galactopyranosides, enzyme does not hydrolyse laminarin, beta-glucan, gum arabic or carboxymethylxylan [Lee 2001]; (1-4)-beta-D-xylopentaose + H2O -> beta-D-xylose [Lee 2003]; (1-5)-alpha-L-arabinofuranohexaose + H2O -> alpha-L-arabinofuranose [Lee 2003]; 4-nitrophenyl alpha-L-arabinofuranoside + H2O -> 4-nitrophenol + alpha-L-arabinofuranose (best substrate) [Lee 2003]; 4-nitrophenyl beta-D-galactopyranoside + H2O -> 4-nitrophenol + beta-D-galactopyranose (16% activity compared to 4-nitrophenyl-alpha-L-arabinofuranoside) [Lee 2003]; 4-nitrophenyl beta-D-xylopyranoside + H2O -> 4-nitrophenol + beta-D-xylopyranose (20% activity compared to 4-nitrophenyl-alpha-L-arabinofuranoside) [Lee 2003]; 4-nitrophenyl-alpha-L-arabinopyranoside + H2O -> 4-nitrophenol + alpha-L-arabinopyranose (11% activity compared to 4-nitrophenyl-alpha-L-arabinofuranoside) [Lee 2003]; stereospecific, enzyme shows 2 catalytic activities: alpha-L-arabinofuranosidase and beta-D-xylosidase activity, no activity with 4-nitrophenyl-beta-D-glucopyranoside, 4-nitrophenyl-alpha-D-glucopyranoside, 4-nitrophenyl-alpha-D-galactopyranoside, 4-nitrophenyl-beta-D-mannopyranoside, 4-nitrophenyl-alpha-D-mannopyranoside, 4-nitrophenyl-alpha-D-xylopyranoside, 4-nitrophenyl-beta-L-arabinopyranoside [Lee 2003]
KM in Hordeum vulgare: 0.5 mM for p-nitrophenyl-alpha-L-arabinofuranoside [Ferre 2000]; 0.77 mM for p-nitrophenyl-alpha-L-arabinofuranoside [Lee 2001]
Specific activity in Hordeum vulgare: 4.184 µmol/min/mg [Ferre 2000]; 6.3 µmol/min/mg [Lee 2001]; 6610 µmol/min/mg (purified enzyme) [Lee 2003]
Source tissue in Hordeum vulgare: seedling (malt) [Ferre 2000]; caryopsis [Lee 2001]; seedling [Lee 2001, Lee 2003]; leaf (young) [Lee 2003]; root (young) [Lee 2003]
Subunits in Hordeum vulgare: x * 67000, SDS-PAGE, x * 79200, about, amino acid sequence calculation [Lee 2003]
Molecular weight in Hordeum vulgare: 60000 Da (isoenzyme Ara1, SDS-PAGE) [Ferre 2000]; 66000 Da (isoenzyme Ara1, SDS-PAGE) [Ferre 2000]; 69000 Da (isoenzyme Ara3, SDS-PAGE) [Ferre 2000]; 65000 Da (SDS-PAGE) [Lee 2001]; 68280 Da (isoenzyme AXAH, encoded by cDNA) [Lee 2001]; 68760 Da (isoenzyme AXAH-II, encoded by cDNA) [Lee 2001]; 67000 Da (x * 67000, SDS-PAGE, x * 79200, about, amino acid sequence calculation) [Lee 2003]; 79200 Da (x * 67000, SDS-PAGE, x * 79200, about, amino acid sequence calculation) [Lee 2003]
pH optimum in Hordeum vulgare: 4.2 [Ferre 2000]; 4.3 [Lee 2001]; 4.7 [Lee 2003]
pH range in Hordeum vulgare: 3.5-5 [Ferre 2000]
Temperature optimum in Hordeum vulgare: 60 °C [Ferre 2000, Tsujibo 2002]
Temperature range in Hordeum vulgare: 30-80 °C [Ferre 2000]; 50-70 °C [Ferre 2000]
pI in Hordeum vulgare: 5.5 (isoelectric focusing) [Lee 2003]
Thermal stability in Hordeum vulgare: 60 °C (half-life 8 min) [Ferre 2000]; 60 °C [Tsujibo 2002]
Cloning in Hordeum vulgare: cDNA clones isolated [Lee 2001, Tsujibo 2002]; DNA and amino acid sequence determination and analysis, encoded on chromosome 2H [Lee 2003]
Purification in Hordeum vulgare: 3 isoenzymes, Ara1, Ara2 and Ara3 [Ferre 2000]; 1080fold from 5 days old seedlings [Lee 2003]
Names used in Hordeum vulgare: arabinoxylan arabinofuranohydrolase [Ferre 2000, Lee 2001]; alpha-L-arabinofuranosidase [Lee 2003]; ARA-I [Lee 2003]; enzyme belongs to family 3 of glycoside hydrolases [Lee 2003]

References:
[Ferre 2000] Ferre, H.; Borberg, A.; Duus, J.OE.; Thomsen, K.K. A novel type of arabinoxylan arabinofuranohydrolase isolated from germinated barley. Analysis of substrate preference and specificity by nano-probe NMR (2000), Eur. J. Biochem., 267, 6633-6641.
[Lee 2001] Lee, R.C.; Burton, R.A.; Hrmova, M.; Fincher, G.B. Barley arabinoxylan arabinofuranohydrolases: Purification, characterization and determination of primary structures from cDNA clones (2001), Biochem. J., 356, 181-189.
[Tsujibo 2002] Tsujibo, H.; Takada, C.; Wakamatsu, Y.; Kosaka, M.; Tsuji, A.; Miyamoto, K.; Inamori, Y. Cloning and expression of an alpha-L-arabinofuranosidase gene (stxIV) from Streptomyces thermoviolaceus OPC-520 (2002), Biosci. Biotechnol. Biochem., 66, 434-438.
[Margolles 2003] Margolles, A.; de los Reyes-Gavillan, C.G. Purification and functional characterization of a novel alpha-L-arabinofuranosidase from Bifidobacterium longum B667 (2003), Appl. Environ. Microbiol., 69, 5096-5103.
[Lee 2003] Lee, R.C.; Hrmova, M.; Burton, R.A.; Lahnstein, J.; Fincher, G.B. Bifunctional family of 3 glycoside hydrolases from barley with alpha-L-arabinofuranosidas and beta-D-xylosidase activity (2003), J. Biol. Chem., 278, 5377-5387.
[Numan 2006] Numan, M.T.; Bhosle, N.B. alpha-L-Arabinofuranosidases: the potential applications in biotechnology (2006), J. Ind. Microbiol. Biotechnol., 33, 247-260.
[Gueimonde 2007] Gueimonde, M.; Noriega, L.; Margolles, A.; de los Reyes-Gavilan, C.G. Induction of alpha-L-arabinofuranosidase activity by monomeric carbohydrates in Bifidobacterium longum and ubiquity of encoding genes (2007), Arch. Microbiol., 187, 145-153.
[Lim 2010] Lim, Y.R.; Yoon, R.Y.; Seo, E.S.; Kim, Y.S.; Park, C.S.; Oh, D.K. Hydrolytic properties of a thermostable alpha-L-arabinofuranosidase from Caldicellulosiruptor saccharolyticus (2010), J. Appl. Microbiol., 109, 1188-1197.
[Lee 2011a] Lee, J.H.; Hyun, Y.J.; Kim, D.H. Cloning and characterization of alpha-L-arabinofuranosidase and bifunctional alpha-L-arabinopyranosidase/beta-D-galactopyranosidase from Bifidobacterium longum H-1 (2011), J. Appl. Microbiol., 111, 1097-1107.
[Amore 2012] Amore, A.; Amoresano, A.; Birolo, L.; Henrissat, B.; Leo, G.; Palmese, A.; Faraco, V. A family GH51 alpha-L-arabinofuranosidase from Pleurotus ostreatus: identification, recombinant expression and characterization (2012), Appl. Microbiol. Biotechnol., 94, 995-1006.
[Shin 2013] Shin, K.C.; Lee, G.W.; Oh, D.K. Production of ginsenoside Rd from ginsenoside Rc by alpha-L-arabinofuranosidase from Caldicellulosiruptor saccharolyticus (2013), J. Microbiol. Biotechnol., 23, 483-488.
[Lee 2014] Lee, S.H.; Lee, Y.E. Cloning, expression, and characterization of a thermostable GH51 alpha-L-arabinofuranosidase from Paenibacillus sp. DG-22 (2014), J. Microbiol. Biotechnol., 24, 236-244.
[Giacobbe 2014] Giacobbe, S.; Vincent, F.; Faraco, V. Development of an improved variant of GH51 alpha-L-arabinofuranosidase from Pleurotus ostreatus by directed evolution (2014), New Biotechnol., 31, 230-236.
[Shin 2015] Shin, K.C.; Choi, H.Y.; Seo, M.J.; Oh, D.K. Compound K production from red ginseng extract by beta-glycosidase from Sulfolobus solfataricus supplemented with alpha-L-arabinofuranosidase from Caldicellulosiruptor saccharolyticus (2015), PLoS One, 10, e0145876.
[Amore 2015a] Amore, A.; Iadonisi, A.; Vincent, F.; Faraco, V. Identification of the nucleophile catalytic residue of GH51 alpha-L-arabinofuranosidase from Pleurotus ostreatus (2015), AMB Express, 5, 79.
[Amore 2015b] Amore, A.; Serpico, A.; Amoresano, A.; Vinciguerra, R.; Faraco, V. Analysis of the role of O-glycosylation in GH51 alpha-L-arabinofuranosidase from Pleurotus ostreatus (2015), Biotechnol. Appl. Biochem., 62, 727-737.
[Bouraoui 2016] Bouraoui, H.; Desrousseaux, M.L.; Ioannou, E.; Alvira, P.; Manai, M.; Remond, C.; Dumon, C.; Fernandez-Fuentes, N.; ODonohue, M.J. The GH51 alpha-L-arabinofuranosidase from Paenibacillus sp. THS1 is multifunctional, hydrolyzing main-chain and side-chain glycosidic bonds in heteroxylans (2016), Biotechnol. Biofuels, 9, 140.
[VanFossen 2011] VanFossen, A.L.; Ozdemir, I.; Zelin, S.L.; Kelly, R.M. Glycoside hydrolase inventory drives plant polysaccharide deconstruction by the extremely thermophilic bacterium Caldicellulosiruptor saccharolyticus (2011), Biotechnol. Bioeng., 108, 1559-1569 .